MNXR181297: alcohol dehydrogenase [NAD(P)+]

Reaction: NADH + H(+) + (R)-(+)-citronellal = (S)-(-)-citronellol + NAD(+)
Mass and charge balanced.
Compounds:
- NADH (MNXM10; chebi:57945), C21H27N7O14P2, charge -2, SMILES NC(=O)C1=CN([C@@H]2O[C@H](COP(=O)([O-])OP(=O)([O-])OC[C@H]3O[C@@H](N4C=NC5=C4N=CN=C5N)[C@H](O)[C@@H]3O)[C@@H](O)[C@H]2O)C=CC1
- H(+) (MNXM1; mnx:PROTON), H, charge 1, SMILES [H+]
- (R)-(+)-citronellal (MNXM5387; chebi:299), C10H18O, charge 0, SMILES CC(C)=CCC[C@@H](C)CC=O
- (S)-(-)-citronellol (MNXM1370709; chebi:88), C10H20O, charge 0, SMILES CC(C)=CCC[C@H](C)CCO
- NAD(+) (MNXM8; chebi:57540), C21H26N7O14P2, charge -1, SMILES NC(=O)C1=CC=C[N+]([C@@H]2O[C@H](COP(=O)([O-])OP(=O)([O-])OC[C@H]3O[C@@H](N4C=NC5=C4N=CN=C5N)[C@H](O)[C@@H]3O)[C@@H](O)[C@H]2O)=C1
EC numbers: 1.1.1.71 (alcohol dehydrogenase [NAD(P)(+)])

The same reaction in each source database:
- ModelSEED rxn35962 (alcohol dehydrogenase [NAD(P)+]; ALCOHOL-DEHYDROGENASE-NADP+-RXN.c.metaexp.CPD-12885_CPD-7980_NAD_NADH; alcohol dehydrogenase [NAD(P)]; alcohol:NAD(P)+ oxidoreductase; aldehyde reductase (NADPH/NADH); retinal reductase): NAD + (-)-Citronellol = NADH + H+ + (R)-(+)-Citronellal
